UDP-N-acetyl-alpha-D-glucosamine biosynthesis in Streptococcus uberis (strain ATCC BAA-854 / 0140J)

Class: Nucleotide-sugar biosynthesis

Sub-pathway: N-acetyl-alpha-D-glucosamine 1-phosphate from alpha-D-glucosamine 6-phosphate (route II)
Step 2 of 2: Bifunctional protein GlmU, gene glmU (SUB0468), UniProt B9DRD5, EC 2.7.7.23, 2.3.1.157
  alpha-D-glucosamine 1-phosphate + acetyl-CoA = N-acetyl-alpha-D-glucosamine 1-phosphate + CoA + H(+) [RHEA:13725]
  N-acetyl-alpha-D-glucosamine 1-phosphate + UTP + H(+) = UDP-N-acetyl-alpha-D-glucosamine + diphosphate [RHEA:13509]
  Cofactors: Mg(2+)
  Location: Cytoplasm
  Evidence for the pathway: by sequence model

Sub-pathway: UDP-N-acetyl-alpha-D-glucosamine from N-acetyl-alpha-D-glucosamine 1-phosphate
Step 1 of 1: Bifunctional protein GlmU, gene glmU (SUB0468), UniProt B9DRD5, EC 2.7.7.23, 2.3.1.157
  alpha-D-glucosamine 1-phosphate + acetyl-CoA = N-acetyl-alpha-D-glucosamine 1-phosphate + CoA + H(+) [RHEA:13725]
  N-acetyl-alpha-D-glucosamine 1-phosphate + UTP + H(+) = UDP-N-acetyl-alpha-D-glucosamine + diphosphate [RHEA:13509]
  Cofactors: Mg(2+)
  Location: Cytoplasm
  Evidence for the pathway: by sequence model
